EC 3.2.1.35: hyaluronoglucosaminidase (BRENDA) (part 4 of 10)
Reaction: hyaluronic acid hexasaccharide + H2O = hyaluronic acid disaccharide + hyaluronic acid tetrasaccharide

Inhibitors (-) (continued):
- (3beta,16alpha,21beta,22alpha)-16,28-dihydroxy-21-[(2Z)-2-methylbut-2-enoyl]-22-[[(2Z)-2-methylbut-2-enoyl]oxy]-23-oxoolean-12-en-3-yl beta-D-glucopyranosyl-(1->2)-[beta-D-xylopyranosyl-(1->2)-alpha-L-arabinopyranosyl-(1->3)]-beta-D-glucopyranosiduronic a; Bos taurus [Myose 2012]
- (3beta,16alpha,21beta,22alpha)-16,28-dihydroxy-22-[[(2E)-2-methylbut-2-enoyl]oxy]-21-[(3Z)-3-methyl-2-oxopent-3-en-1-yl]-23-oxoolean-12-en-3-yl beta-D-glucopyranosyl-(1->2)-[beta-D-xylopyranosyl-(1->2)-alpha-L-arabinopyranosyl-(1->3)]-beta-D-glucopyranosi; Bos taurus [Myose 2012]
- (3beta,16alpha,21beta,22alpha)-16,28-dihydroxy-22-[[(2Z)-2-methylbut-2-enoyl]oxy]-21-[(3Z)-3-methyl-2-oxopent-3-en-1-yl]-23-oxoolean-12-en-3-yl beta-D-glucopyranosyl-(1->2)-[beta-D-xylopyranosyl-(1->2)-alpha-L-arabinopyranosyl-(1->3)]-beta-D-glucopyranosi; Bos taurus [Myose 2012]
- (3beta,16alpha,21beta,22alpha)-22-(acetyloxy)-16,28-dihydroxy-21-[(2Z)-2-methylbut-2-enoyl]-23-oxoolean-12-en-3-yl beta-D-glucopyranosyl-(1->2)-[beta-D-glucopyranosyl-(1->2)-alpha-L-arabinopyranosyl-(1->3)]-beta-D-glucopyranosiduronic acid; Bos taurus [Myose 2012]
- (3beta,16alpha,21beta,22alpha)-22-(acetyloxy)-16,28-dihydroxy-21-[(3Z)-3-methyl-2-oxopent-3-en-1-yl]-23-oxoolean-12-en-3-yl beta-D-glucopyranosyl-(1->2)-[beta-D-xylopyranosyl-(1->2)-alpha-L-arabinopyranosyl-(1->3)]-beta-D-glucopyranosiduronic acid; Bos taurus [Myose 2012]
- (3beta,16alpha,21beta,22alpha)-28-(acetyloxy)-16,22-dihydroxy-21-[(3Z)-3-methyl-2-oxopent-3-en-1-yl]-23-oxoolean-12-en-3-yl beta-D-glucopyranosyl-(1->2)-[beta-D-xylopyranosyl-(1->2)-alpha-L-arabinopyranosyl-(1->3)]-beta-D-glucopyranosiduronic acid; Bos taurus [Myose 2012]
- (3beta,16alpha,21beta,22alpha)-28-(acetyloxy)-21-cyclohexyl-16,22-dihydroxy-23-oxoolean-12-en-3-yl beta-D-glucopyranosyl-(1->2)-[beta-D-xylopyranosyl-(1->2)-alpha-L-arabinopyranosyl-(1->3)]-beta-D-glucopyranosiduronic acid; Bos taurus [Myose 2012]
- (3beta,16alpha,22alpha)-16,28-dihydroxy-22-[[(2Z)-2-methylbut-2-enoyl]oxy]-23-oxoolean-12-en-3-yl beta-D-glucopyranosyl-(1->2)-[beta-D-glucopyranosyl-(1->2)-alpha-L-arabinopyranosyl-(1->3)]-beta-D-glucopyranosiduronic acid; Bos taurus [Myose 2012]
- (3beta,16alpha,22alpha)-16,28-dihydroxy-22-[[(2Z)-2-methylbut-2-enoyl]oxy]olean-12-en-3-yl beta-D-glucopyranosyl-(1->2)-[beta-D-xylopyranosyl-(1->2)-alpha-L-arabinopyranosyl-(1->3)]-beta-D-glucopyranosiduronic acid; Bos taurus [Myose 2012]
- (3beta,16alpha,22alpha)-22-(cyclohexyloxy)-16,23,28-trihydroxyolean-12-en-3-yl beta-D-glucopyranosyl-(1->2)-[beta-D-xylopyranosyl-(1->2)-alpha-L-arabinopyranosyl-(1->3)]-beta-D-glucopyranosiduronic acid; Bos taurus [Myose 2012]
- (3beta,16alpha,22alpha)-22-(cyclohexyloxy)-16,28-dihydroxy-23-oxoolean-12-en-3-yl beta-D-glucopyranosyl-(1->2)-[beta-D-xylopyranosyl-(1->2)-alpha-L-arabinopyranosyl-(1->3)]-beta-D-glucopyranosiduronic acid; Bos taurus [Myose 2012]
- (5R)-3,4-bis(benzyloxy)-5-(1,2-dihydroxyethyl)furan-2(5H)-one (inactive at concentrations less than 13 mM, at pH 5.0); Bos taurus [Spickenreither 2006]
- (5R)-5-(1,2-dihydroxyethyl)-3,4-dimethoxyfuran-2(5H)-one (inactive at concentrations less than 13 mM, at pH 5.0); Bos taurus [Spickenreither 2006]
- (7S)-7-(1,2-dihydroxyethyl)-2,3-dihydrofuro[3,4-b][1,4]dioxin-5(7H)-one (inactive at concentrations less than 13 mM, at pH 5.0); Bos taurus [Spickenreither 2006]
- 2-[(2R)-3,4-dihydroxy-5-oxo-2,5-dihydrofuran-2-yl]-2-hydroxyethyl ([1-[2-(benzyloxy)ethenylidene]but-2-yn-1-yl]oxy)ethaneperoxoate; Bos taurus [Spickenreither 2006]
- 2-[(2R)-3,4-dihydroxy-5-oxo-2,5-dihydrofuran-2-yl]-2-hydroxyethyl 11-[[1-(2-phenylethenylidene)but-2-yn-1-yl]oxy]undecaneperoxoate; Bos taurus [Spickenreither 2006]
- 2-[(2R)-3,4-dihydroxy-5-oxo-2,5-dihydrofuran-2-yl]-2-hydroxyethyl 11-phenoxyundecaneperoxoate; Bos taurus [Spickenreither 2006]
- 2-[(2R)-3,4-dihydroxy-5-oxo-2,5-dihydrofuran-2-yl]-2-hydroxyethyl 2,2-dimethylpropaneperoxoate (inactive at concentrations less than 1.1 mM, at pH 5.0); Bos taurus [Spickenreither 2006]
- 2-[(2R)-3,4-dihydroxy-5-oxo-2,5-dihydrofuran-2-yl]-2-hydroxyethyl 3-(2-phenylethenylidene)hex-4-yneperoxoate; Bos taurus [Spickenreither 2006]
- 2-[(2R)-3,4-dihydroxy-5-oxo-2,5-dihydrofuran-2-yl]-2-hydroxyethyl 6-(benzyloxy)hexaneperoxoate; Bos taurus [Spickenreither 2006]
- 2-[(2R)-3,4-dihydroxy-5-oxo-2,5-dihydrofuran-2-yl]-2-hydroxyethyl 6-phenoxyhexaneperoxoate; Bos taurus [Spickenreither 2006]
- 2-[(2R)-3,4-dihydroxy-5-oxo-2,5-dihydrofuran-2-yl]-2-hydroxyethyl [(1-prop-1-yn-1-ylpenta-1,2-dien-1-yl)oxy]ethaneperoxoate; Bos taurus [Spickenreither 2006]
- 2-[(2R)-3,4-dihydroxy-5-oxo-2,5-dihydrofuran-2-yl]-2-hydroxyethyl [[1-(2-phenylethenylidene)but-2-yn-1-yl]oxy]ethaneperoxoate; Bos taurus [Spickenreither 2006]
- 2-[(2R)-3,4-dihydroxy-5-oxo-2,5-dihydrofuran-2-yl]-2-hydroxyethyl [[2-(2-phenylethenylidene)pent-3-yn-1-yl]oxy]ethaneperoxoate; Bos taurus [Spickenreither 2006]
- 2-[(2R)-3,4-dihydroxy-5-oxo-2,5-dihydrofuran-2-yl]-2-hydroxyethyl benzenecarboperoxoate (33% inhibition at 1.43 mM); Bos taurus [Spickenreither 2006]
- 2-[(2R)-3,4-dihydroxy-5-oxo-2,5-dihydrofuran-2-yl]-2-hydroxyethyl decaneperoxoate; Bos taurus [Spickenreither 2006]
- 2-[(2R)-3,4-dihydroxy-5-oxo-2,5-dihydrofuran-2-yl]-2-hydroxyethyl dodecaneperoxoate; Bos taurus [Spickenreither 2006]
- 2-[(2R)-3,4-dihydroxy-5-oxo-2,5-dihydrofuran-2-yl]-2-hydroxyethyl hexadecaneperoxoate; Bos taurus [Spickenreither 2006]
- 2-[(2R)-3,4-dihydroxy-5-oxo-2,5-dihydrofuran-2-yl]-2-hydroxyethyl hexaneperoxoate; Bos taurus [Spickenreither 2006]
- 2-[(2R)-3,4-dihydroxy-5-oxo-2,5-dihydrofuran-2-yl]-2-hydroxyethyl octadecaneperoxoate; Bos taurus [Spickenreither 2006]
- 2-[(2R)-3,4-dihydroxy-5-oxo-2,5-dihydrofuran-2-yl]-2-hydroxyethyl octaneperoxoate; Bos taurus [Spickenreither 2006]
- 2-[(2R)-3,4-dihydroxy-5-oxo-2,5-dihydrofuran-2-yl]-2-hydroxyethyl tetradecaneperoxoate; Bos taurus [Spickenreither 2006]
- 2-[(2R)-3,4-dihydroxy-5-oxo-2,5-dihydrofuran-2-yl]-2-hydroxyethyl tridecaneperoxoate; Bos taurus [Spickenreither 2006]
- 2-[(2R)-3,4-dihydroxy-5-oxo-2,5-dihydrofuran-2-yl]-2-hydroxyethyl undecaneperoxoate; Bos taurus [Spickenreither 2006]
- 2-[(2R)-3,4-dihydroxy-5-oxo-2,5-dihydrofuran-2-yl]-2-hydroxyethyl {[1-(2-phenylethenylidene)but-2-yn-1-yl]oxy}ethaneperoxoate; Bos taurus [Spickenreither 2006]
- 2-aminobenzimidazole (0.04 mM, 92% inhibition); Bos taurus [Xin 2018]
- 2-hydroxy-2-[(5R)-7-oxo-2,3,5,7-tetrahydrofuro[3,4-b][1,4]dioxin-5-yl]ethyl hexadecaneperoxoate (inactive at concentrations less than 0.2 mM, at pH 5.0); Bos taurus [Spickenreither 2006]
- 2-mercaptoethanol; Macaca sp., Palamneus gravimanus, Bothrops atrox [Li 2002, Morey 2006, Vivas-Ruiz 2019]
- 3-(4-methylpiperazin-1-yl)-5-phenyl-1H-indole (0.05 mM, 23% inhibition in stains-all assay, pH 7.0); Bos taurus [Olgen 2010]
- 3-amino-6-chloro-N-(diaminomethylidene)-5-[ethyl(propan-2-yl)amino]pyrazine-2-carboxamide; Rattus norvegicus [Duterme 2009]
- 6-chloromethyluracil (0.05 mM, 94% inhibition); Bos taurus [Xin 2018]
- 6-palmitoyl-L-ascorbic acid (0.005 mM, 93% inhibition at pH 7.0); Homo sapiens [Kaessler 2011]
- 6-palmitoyl-L-ascorbic acid (0.005 mM, 95% inhibition at pH 7.0); Bos taurus [Kaessler 2011]
- acetylated hyaluronic acid; Bos taurus [Meyer 1952]
- Ag+ (82% inhibition at 0.8 mM); Nephrops norvegicus [Krishnapillai 1999]
- ajmaline; Naja naja [Girish 2005b]
- apigenin (52% inhibition at 1 mM and 10 mM); Bos taurus [Salmen 2005]
- apigenin (strong inhibition); Bos taurus [Ling 2003]
- aristolochic acid; Tityus serrulatus, Deinagkistrodon acutus, Naja atra [Horta 2014, Liu 2015]
- aristolochic acid (complete inhibition); Naja naja [Girish 2005b]
- ascorbic acid palmitate (inhibition at pH 7: 99%, at pH 3.5: 99%); Bos taurus [Kaessler 2008]
- Ba2+; Bungarus caeruleus [Bhavya 2016]
- Ba2+ (0.2 M, about 90% loss of activity); Bothrops atrox [Vivas-Ruiz 2019]
- beta1,4-galacto-oligosaccharides (partially sulfated and non-sulfated forms, especially tri-, tetra-, and pentasaccharides); Apis mellifera [Salmen 2005]
- beta1,4-galacto-oligosaccharides (partially sulfated and non-sulfated forms, especially tri-, tetra-, and pentasaccharides, IC50 values); Bos taurus [Salmen 2005]
- Br2+ (0.2 M, about 40% loss of activity); Bothrops atrox [Vivas-Ruiz 2019]
- butylated hydroxytoluene; Naja naja [Girish 2005b]
- Ca2+ (65% residual activity at 50 mM); Bos grunniens [Li 2014]
- Ca2+ (complete inhibition at 0.2 mM); Crotalus durissus terrificus [Bordon 2012]
- Ca2+ (inhibition at 300 mM); Hippasa partita [Nagaraju 2007]
- Cd2+; Streptococcus dysgalactiae [Sting 1990]
- Cd2+ (0.2 M, complete loss of activity); Bothrops atrox [Vivas-Ruiz 2019]
- chlorogenic acid; Naja naja [Girish 2005b]
- chondroitin O-sulfate (IC50 = 0.00133 mg/ml); Homo sapiens [Toida 1999]
- chondroitin O-sulfate (complete inhibition from 0.012-1.2 mg/ml); Nephrops norvegicus [Krishnapillai 1999]
- chondroitin O-sulfate (inhibition between 50-500 ng/ml); Homo sapiens [Afify 1993]
- Chondroitin sulfates; Naja naja [Girish 2005b]
- cimicifugic acid H; Bos taurus [Iwanaga 2010]
- cimicifugic acid I; Bos taurus [Iwanaga 2010]
- cimicifugic acid J; Bos taurus [Iwanaga 2010]
- citrate; Homo sapiens [Sharma 2009]
- clinopodic acid C; Bos taurus [Murata 2010]
- clinopodic acid E; Bos taurus [Murata 2010]
- Co2+; Bungarus caeruleus [Bhavya 2016]
- Cu2+; Mesobuthus martensii, Potamotrygon motoro [Feng 2008, Magalhaes 2008]
- Cu2+ (0.2 M, about 90% loss of activity); Bothrops atrox [Vivas-Ruiz 2019]
- Cu2+ (67% inhibition at 5 mM); Synanceia horrida [Poh 1992]
- Cu2+ (complete inhibition at 0.8 mM); Nephrops norvegicus [Krishnapillai 1999]
- Cu2+ (inhibition reversed by cysteine); Bos taurus [Meyer 1952]
- curcumin; Naja naja [Girish 2005b]
- curcumin (IC50 is 0.057 mM); Naja naja [Girish 2005a]
- cysteine (complete inhibition from 0.012-1.2 mg/ml); Nephrops norvegicus [Krishnapillai 1999]
- D-isoascorbic acid; Bos taurus [Okorukwu 2003]
- decyl gallate; Bos taurus [Barla 2009]
- dehydroascorbic acid (weak inhibition); Bos taurus [Okorukwu 2003]
- dermatan O-sulfate (10% inhibition at 50 ng/ml); Homo sapiens [Afify 1993]
- dermatan O-sulfate (IC50 = 0.00133 mg/ml); Homo sapiens [Toida 1999]
- dermatan sulfate; Bos taurus, Naja naja [Maksimenko 2003, Girish 2005b]
- dexamethasone; Naja naja, Bothrops atrox [Girish 2005b, Vivas-Ruiz 2019]
- Dextran; Bos taurus [Maksimenko 2003]
- Dextran sulfate; Bos taurus [Maksimenko 2003]
- dimethyl sulfoxide; Rattus norvegicus [Duterme 2009]
- disodium cromoglycate; Bos taurus [Barla 2009]
- DTT; Macaca sp., Palamneus gravimanus, Mesobuthus martensii [Li 2002, Morey 2006, Feng 2008]
- EDTA; Palamneus gravimanus, Bothrops atrox [Morey 2006, Vivas-Ruiz 2019]
- EDTA (complete inhibition at 10 mM); Bos grunniens [Li 2014]
- Fe2+; Bos taurus, Potamotrygon motoro [Meyer 1952, Magalhaes 2008]
- Fe2+ (77% residual activity at 50 mM); Bos grunniens [Li 2014]
- Fe2+ (complete inhibition at 0.8 mM); Nephrops norvegicus [Krishnapillai 1999]
- Fe3+; Mesobuthus martensii [Feng 2008]
- Fe3+ (20% residual activity at 50 mM); Bos grunniens [Li 2014]
- Fe3+ (complete inhibition at 0.8 mM); Nephrops norvegicus [Krishnapillai 1999]
- Fe3+ (inhibition reversed by diphosphate); Bos taurus [Meyer 1952]
- flavone; Naja naja [Girish 2005b]
- fukinolic acid; Bos taurus [Iwanaga 2010]
- fully O-sulfonated chondroitin sulfate (competitive and noncompetitive mode, 50% inhibition at 0.00135 mg/ml); Homo sapiens [Toida 1999]
- fully O-sulfonated dermatan sulfate (competitive and noncompetitive mode, 50% inhibition at 0.00133 mg/ml); Homo sapiens [Toida 1999]
- fully O-sulfonated heparan sulfate (competitive and noncompetitive mode, 50% inhibition at 0.00128 mg/ml); Homo sapiens [Toida 1999]
- fully O-sulfonated heparin (50% inhibition at 0.00114 mg/ml); Homo sapiens [Toida 1999]
- fully O-sulfonated hyaluronan (50% inhibition at 0.00078 mg/ml); Homo sapiens [Toida 1999]
- glutathione; Palamneus gravimanus [Morey 2006]
- glutathione (non-competitive); Apis mellifera, Bos taurus, Echis carinatus [Sunitha 2013]
- glutathione (non-competitive, complete inhibition at 1.8 mg/ml); Homo sapiens [Sunitha 2013]
- glycyrrhizic acid; Homo sapiens [Hofinger 2007]
- heparan O-sulfate (IC50 = 0.00128 mg/ml); Homo sapiens [Toida 1999]
- heparan sulfate; Naja naja [Girish 2005b]
- heparan sulfate (43% inhibition at 500 ng/ml); Homo sapiens [Afify 1993]
- heparin; Chersonesometrus fulvipes, Homo sapiens, Naja naja, Palamneus gravimanus, Mesobuthus martensii, Potamotrygon motoro [Ramanaiah 1990, Meyer 1952, Girish 2005b, Morey 2006, Feng 2008, Sharma 2009, Magalhaes 2008]
- heparin (16-18 kDa); Bos taurus [Maksimenko 2003]
- heparin (58.4% inhibition at 1.2 mg/ml); Nephrops norvegicus [Krishnapillai 1999]
- heparin (65% inhibition at 5 mM); Synanceia horrida [Poh 1992]
- heparin (73% inhibition at 500 ng/ml); Homo sapiens [Afify 1993]
- heparin (90% inhibition at 1.5 mg/ml); Bos grunniens [Li 2014]
- heparin (IC50 = 0.00114 mg/ml, non-competitive inhibition; noncompetitive); Homo sapiens [Toida 1999]
- heparin (inhibition can be prevented by addition of NaCl); Bos taurus [Meyer 1952]
- heparin (inhibitory potency can be regulated by chemical modification, in form of conformational changes, with aldehyde dextran, increase in modification degree decreases the inhibition, best at 70-90% modification, overview); Bos taurus [Maksimenko 2001]
- heparin O-sulfate (IC50 = 0.00114 mg/ml, competitive and non-competitive inhibitory effects); Homo sapiens [Toida 1999]
- heptyl gallate; Bos taurus [Barla 2009]
- hexyl gallate; Bos taurus [Barla 2009]
- Hg2+ (43% inhibition at 5 mM); Synanceia horrida [Poh 1992]
- Hg2+ (complete inhibition at 0.8 mM); Nephrops norvegicus [Krishnapillai 1999]
- Hg2+ (moderate inhibition at 20 mM); Homo sapiens [Afify 1993]
- hyaluronan O-sulfate (IC50 = 0.00078 mg/ml); Homo sapiens [Toida 1999]
- hyaluronic acid (inhibitory at high concentrations (0.73 g/l)); Bos taurus [Asteriou 2006]
- indomethacin; Naja naja [Girish 2005b]
- indomethacin (IC50 is 0.086 mM); Naja naja [Girish 2005a]
- iodoacetate; Bothrops atrox [Vivas-Ruiz 2019]
- isorhamnetin (51.04% inhibition at 0.2 mM); Bos taurus [Liu 2013]
- K+; Bungarus caeruleus [Bhavya 2016]
- kaempferol (36% inhibition at 1 mM); Bos taurus [Salmen 2005]
- kaempferol (50.75% inhibition at 0.2 mM); Bos taurus [Liu 2013]
- L-Arginine-HCl (8% residual activity at 1 mM); Homo sapiens [Hofinger 2007]
- L-ascorbic acid; Bos taurus [Okorukwu 2003]
- L-ascorbic acid (inactive at concentrations less than 100 mM, at pH 5.0); Bos taurus [Spickenreither 2006]
- L-ascorbic acid decanoate; Homo sapiens [Hofinger 2007]
- L-ascorbic acid dodecanoate; Homo sapiens [Hofinger 2007]
- L-ascorbic acid tridecanoate; Homo sapiens [Hofinger 2007]
- L-ascorbic acid undecanoate; Homo sapiens [Hofinger 2007]
- L-cysteine; Palamneus gravimanus [Morey 2006]
- lansiumamide B; Deinagkistrodon acutus [Liu 2015]
- lepidepyrone; Bos taurus [Hosoe 2007]
- lycopic acid A; Bos taurus [Murata 2010]
- lycopic acid B; Bos taurus [Murata 2010]
- Mg2+ (0.2 M, about 20% loss of activity); Bothrops atrox [Vivas-Ruiz 2019]
- Mg2+ (46% residual activity at 50 mM); Bos grunniens [Li 2014]
- Mg2+ (complete inhibition at 0.2 mM); Crotalus durissus terrificus [Bordon 2012]
- Mg2+ (inhibition at 300 mM); Hippasa partita [Nagaraju 2007]
- Mn2+; Potamotrygon motoro [Magalhaes 2008]
- myricetin 3-O-beta-D-glucopyranoside; Naja atra [Liu 2015]
- N-(4,6-dimethylpyridin-2-yl)-(1-ethylindole-3-yl)acetamide (inhibition at pH 7: 3%, but at pH 3.5: 134% activation); Bos taurus [Kaessler 2008]
- N-(4,6-dimethylpyridin-2-yl)-[5-bromo-1-(4-methyl)indole-3-yl]carboxamide (inhibition at pH 7: 37%, but at pH 3.5: 117% activation); Bos taurus [Kaessler 2008]
- N-(4-chlorobenzyl)-1-(4-fluorobenzyl)-1H-indole-3-carboxamide (0.05 mM, 21% inhibition at pH 7.0); Homo sapiens [Kaessler 2011]
- N-(4-chlorobenzyl)-1-(4-fluorobenzyl)-1H-indole-3-carboxamide (0.05 mM, 66% inhibition at pH 7.0); Bos taurus [Kaessler 2011]
- N-(4-fluorobenzyl)-1-benzyl-1H-indole-2-carboxamide (0.05 mM, 61% inhibition at pH 7.0); Homo sapiens [Kaessler 2011]
- N-(4-fluorobenzyl)-1-benzyl-1H-indole-2-carboxamide (0.05 mM, 80% inhibition at pH 7.0); Bos taurus [Kaessler 2011]
- N-(pyridin-4yl)-[5-bromo-1-(4-fluorobenzyl)indole-3-yl]carboxamide (inhibition at pH 7: 50%, but at pH 3.5: 120% activation); Bos taurus [Kaessler 2008]
- N-acetyl-L-cysteine (non-competitive); Apis mellifera, Bos taurus, Echis carinatus [Sunitha 2013]
- N-acetyl-L-cysteine (non-competitive, complete inhibition at 1.8 mg/ml); Homo sapiens [Sunitha 2013]
- N-alpha-tosyl-L-lysine chloromethyl ketone; Bothrops atrox [Vivas-Ruiz 2019]
- n-propyl gallate; Naja naja [Girish 2005b]
- NaCl (0.5 M causes 92% inhibition); Bos grunniens [Li 2014]
- NaCl (1 M NaCl significantly reduces the enzyme activity); Crotalus durissus terrificus [Bordon 2012]
- NaCl (complete but reversible loss of activity above 0.2 M); Homo sapiens [Maingonnat 1998]
- NaCl (complete inhibition at 1 mM); Homo sapiens [Hofinger 2007]
- NaCl (sharp decrease of activity above 0.15 M); Homo sapiens [Afify 1993]
- nitrated hyaluronic acid; Bos taurus [Meyer 1952]
- nonyl gallate; Bos taurus [Barla 2009]
- nordihydroguaiaretic acid; Naja naja [Girish 2005b]
- octyl 3,4-dihydroxybenzoate; Bos taurus [Barla 2009]
- octyl 3,5-dihydroxybenzoate; Bos taurus [Barla 2009]
- octyl gallate; Bos taurus [Barla 2009]
- partially sulfated neomycin (the non-sulfated neomycin is not inhibitory); Apis mellifera, Bos taurus [Salmen 2005]
- partially sulfated planteose (the non-sulfated planteose is not inhibitory, IC50 is 0.005 mM); Bos taurus [Salmen 2005]
- partially sulfated planteose (the non-sulfated planteose is not inhibitory, IC50 is 0.008 mM); Apis mellifera [Salmen 2005]
- partially sulfated verbascose (2 forms, the non-sulfated verbascose is not inhibitory); Bos taurus [Salmen 2005]
- partially sulfated verbascose (2 forms, the non-sulfated verbascose is not inhibitory, IC50 are 0.040 mM and 0.003 mM); Apis mellifera [Salmen 2005]
- polymer from gentisic acid; Homo sapiens [Meyer 1952]
- quercetin (54.63% inhibition at 0.2 mM); Bos taurus [Liu 2013]
- quercetin (complete inhibition); Naja naja [Girish 2005b]
- quinol (irreversible inhibition); Homo sapiens [Meyer 1952]
- quinone (irreversible inhibition); Homo sapiens [Meyer 1952]
- reserpine; Naja naja [Girish 2005b]
- rosmarinic acid; Bos taurus [Murata 2010, Iwanaga 2010, Myose 2012]
- rutin; Bos taurus [Meyer 1952]
- rutin (61.87% inhibition at 0.2 mM); Bos taurus [Liu 2013]
- schizotenuin A; Bos taurus [Murata 2010]
- serum protein (from human, 33.7% inhibition at 1.2 mg/ml); Nephrops norvegicus [Krishnapillai 1999]
- serum protein (inhibition strongly influenced by salts, that in- or decrease the effect); Bos taurus [Meyer 1952]
- shomaside A; Bos taurus [Iwanaga 2010]
- shomaside B; Bos taurus [Iwanaga 2010]
- shomaside C; Bos taurus [Iwanaga 2010]
- shomaside D; Bos taurus [Iwanaga 2010]
- shomaside E; Bos taurus [Iwanaga 2010]
- sorghum bran (the ability of ethanolic extracts of bran from six cultivated varieties of Sorghum bicolor to inhibit hyaluronidase activity in vitro is assessed. Each extract inhibits hyaluronidase activity with this order of potency: Sumac higher than Shanqui Red higher than Black higher than Mycogen higher than Fontanelle higher than White sorghum. Hyaluronidase inhibition correlate positively with total phenolic content and ferric reducing antioxidant power values for each bran extract. Inhibition is not only due to condensed tannins (proanthocyanidins) because the Black sorghum cultivar lacks condensed tannins but has abundant anthocyanins and other polyphenols); Bos taurus [Bralley 2008]
- Sr2+ (0.2 M, about 40% loss of activity); Bothrops atrox [Vivas-Ruiz 2019]
- sulfated 2-hydroxyphenyl monolactobioside (IC50 is 0.025 mM); Bos taurus [Salmen 2005]
- sulfated hydroquinone galactoside (IC50 is 0.006 mM); Apis mellifera [Salmen 2005]
- sulfated hydroquinone galactoside (IC50 is 0.015 mM); Bos taurus [Salmen 2005]
- Tannic acid; Naja naja [Girish 2005b]
- Tannic acid (IC50 is 0.070 mM); Naja naja [Girish 2005a]
- Urea; Palamneus gravimanus [Morey 2006]
- Urea (complete inhibition at 10 mM); Bos grunniens [Li 2014]
- Zn2+; Streptococcus dysgalactiae, Bos taurus [Sting 1990, Meyer 1952]
- Zn2+ (0.2 M, complete loss of activity); Bothrops atrox [Vivas-Ruiz 2019]
- Zn2+ (inhibition at 300 mM); Hippasa partita [Nagaraju 2007]

IC50:
- 0.005 mM for partially sulfated planteose (the non-sulfated planteose is not inhibitory, IC50 is 0.005 mM); Bos taurus [Salmen 2005]
- 0.006 mM for sulfated hydroquinone galactoside (IC50 is 0.006 mM); Apis mellifera [Salmen 2005]
- 0.008 mM for ascorbic acid palmitate (pH: 7.0); Bos taurus [Kaessler 2008]
- 0.008 mM for partially sulfated planteose (the non-sulfated planteose is not inhibitory, IC50 is 0.008 mM); Apis mellifera [Salmen 2005]
- 0.015 mM for sulfated hydroquinone galactoside (IC50 is 0.015 mM); Bos taurus [Salmen 2005]
- 0.018 mM for ascorbic acid palmitate (pH: 3.5); Bos taurus [Kaessler 2008]
- 0.0193 mM for (3beta,16alpha,21beta,22alpha)-16,22-bis(acetyloxy)-28-hydroxy-21-[(2Z)-2-methylbut-2-enoyl]-23-oxoolean-12-en-3-yl beta-D-glucopyranosyl-(1->2)-[beta-D-glucopyranosyl-(1->2)-alpha-L-arabinopyranosyl-(1->3)]-beta-D-glucopyranosiduronic acid (in 0.1 M acetate buffer (pH 4.0), at 37°C); Bos taurus [Myose 2012]
- 0.02 mM for (3beta,16alpha,21beta,22alpha)-16,23,28-trihydroxy-22-[[(2Z)-2-methylbut-2-enoyl]oxy]-21-[(3Z)-3-methyl-2-oxopent-3-en-1-yl]olean-12-en-3-yl beta-D-glucopyranosyl-(1->2)-[beta-D-xylopyranosyl-(1->2)-alpha-L-arabinopyranosyl-(1->3)]-beta-D-glucopyranosidur (in 0.1 M acetate buffer (pH 4.0), at 37°C); Bos taurus [Myose 2012]
- 0.0241 mM for (3beta,16alpha,22alpha)-16,28-dihydroxy-22-[[(2Z)-2-methylbut-2-enoyl]oxy]-23-oxoolean-12-en-3-yl beta-D-glucopyranosyl-(1->2)-[beta-D-glucopyranosyl-(1->2)-alpha-L-arabinopyranosyl-(1->3)]-beta-D-glucopyranosiduronic acid (in 0.1 M acetate buffer (pH 4.0), at 37°C); Bos taurus [Myose 2012]
- 0.0242 mM for (3beta,16alpha,21beta,22alpha)-16,23,28-trihydroxy-22-[(2-methylbutanoyl)oxy]-21-[(3Z)-3-methyl-2-oxopent-3-en-1-yl]olean-12-en-3-yl beta-D-glucopyranosyl-(1->2)-[beta-D-xylopyranosyl-(1->2)-alpha-L-arabinopyranosyl-(1->3)]-beta-D-glucopyranosiduronic aci (in 0.1 M acetate buffer (pH 4.0), at 37°C); Bos taurus [Myose 2012]
- 0.0249 mM for (3beta,16alpha,22alpha)-16,28-dihydroxy-22-[[(2Z)-2-methylbut-2-enoyl]oxy]olean-12-en-3-yl beta-D-glucopyranosyl-(1->2)-[beta-D-xylopyranosyl-(1->2)-alpha-L-arabinopyranosyl-(1->3)]-beta-D-glucopyranosiduronic acid (in 0.1 M acetate buffer (pH 4.0), at 37°C); Bos taurus [Myose 2012]
- 0.025 mM for sulfated 2-hydroxyphenyl monolactobioside (IC50 is 0.025 mM); Bos taurus [Salmen 2005]
- 0.026 mM for glycyrrhizic acid (at pH 3.5); Homo sapiens [Hofinger 2007]
- 0.0264 mM for (3beta,16alpha,21beta,22alpha)-16,22-bis(acetyloxy)-23,28-dihydroxy-21-[(3Z)-3-methyl-2-oxopent-3-en-1-yl]olean-12-en-3-yl beta-D-glucopyranosyl-(1->2)-[beta-D-xylopyranosyl-(1->2)-alpha-L-arabinopyranosyl-(1->3)]-beta-D-glucopyranosiduronic acid (in 0.1 M acetate buffer (pH 4.0), at 37°C); Bos taurus [Myose 2012]
- 0.0266 mM for (3beta,16alpha,22alpha)-22-(cyclohexyloxy)-16,23,28-trihydroxyolean-12-en-3-yl beta-D-glucopyranosyl-(1->2)-[beta-D-xylopyranosyl-(1->2)-alpha-L-arabinopyranosyl-(1->3)]-beta-D-glucopyranosiduronic acid (in 0.1 M acetate buffer (pH 4.0), at 37°C); Bos taurus [Myose 2012]
- 0.0285 mM for (3beta,16alpha,21beta,22alpha)-16,22-bis(acetyloxy)-21-cyclohexyl-28-hydroxy-23-oxoolean-12-en-3-yl beta-D-glucopyranosyl-(1->2)-[beta-D-xylopyranosyl-(1->2)-alpha-L-arabinopyranosyl-(1->3)]-beta-D-glucopyranosiduronic acid (in 0.1 M acetate buffer (pH 4.0), at 37°C); Bos taurus [Myose 2012]
- 0.0288 mM for (3beta,16alpha,22alpha)-22-(cyclohexyloxy)-16,28-dihydroxy-23-oxoolean-12-en-3-yl beta-D-glucopyranosyl-(1->2)-[beta-D-xylopyranosyl-(1->2)-alpha-L-arabinopyranosyl-(1->3)]-beta-D-glucopyranosiduronic acid (in 0.1 M acetate buffer (pH 4.0), at 37°C); Bos taurus [Myose 2012]
- 0.0297 mM for (3beta,16alpha,21beta,22alpha)-22-(acetyloxy)-16,28-dihydroxy-21-[(2Z)-2-methylbut-2-enoyl]-23-oxoolean-12-en-3-yl beta-D-glucopyranosyl-(1->2)-[beta-D-glucopyranosyl-(1->2)-alpha-L-arabinopyranosyl-(1->3)]-beta-D-glucopyranosiduronic acid (in 0.1 M acetate buffer (pH 4.0), at 37°C); Bos taurus [Myose 2012]
- 0.0302 mM for (3beta,16alpha,21beta,22alpha)-16,23,28-trihydroxy-21-[(2Z)-2-methylbut-2-enoyl]-22-[[(2Z)-2-methylbut-2-enoyl]oxy]olean-12-en-3-yl beta-D-glucopyranosyl-(1->2)-[beta-D-xylopyranosyl-(1->2)-alpha-L-arabinopyranosyl-(1->3)]-beta-D-glucopyranosiduronic acid (in 0.1 M acetate buffer (pH 4.0), at 37°C); Bos taurus [Myose 2012]
- 0.0364 mM for (3beta,16alpha,21beta,22alpha)-16,22-bis(acetyloxy)-28-hydroxy-21-[(2Z)-2-methylbut-2-enoyl]olean-12-en-3-yl beta-D-glucopyranosyl-(1->2)-[beta-D-xylopyranosyl-(1->2)-alpha-L-arabinopyranosyl-(1->3)]-beta-D-glucopyranosiduronic acid (in 0.1 M acetate buffer (pH 4.0), at 37°C); Bos taurus [Myose 2012]
- 0.0368 mM for (3beta,16alpha,21beta,22alpha)-16,28-dihydroxy-22-[[(2Z)-2-methylbut-2-enoyl]oxy]-21-[(3Z)-3-methyl-2-oxopent-3-en-1-yl]-23-oxoolean-12-en-3-yl beta-D-glucopyranosyl-(1->2)-[beta-D-xylopyranosyl-(1->2)-alpha-L-arabinopyranosyl-(1->3)]-beta-D-glucopyranosi (in 0.1 M acetate buffer (pH 4.0), at 37°C); Bos taurus [Myose 2012]
- 0.037 mM for 2-[(2R)-3,4-dihydroxy-5-oxo-2,5-dihydrofuran-2-yl]-2-hydroxyethyl 11-[[1-(2-phenylethenylidene)but-2-yn-1-yl]oxy]undecaneperoxoate (at pH 5.0); Bos taurus [Spickenreither 2006]
- 0.0387 mM for (3beta,16alpha,21beta,22alpha)-22-(acetyloxy)-16,28-dihydroxy-21-[(3Z)-3-methyl-2-oxopent-3-en-1-yl]-23-oxoolean-12-en-3-yl beta-D-glucopyranosyl-(1->2)-[beta-D-xylopyranosyl-(1->2)-alpha-L-arabinopyranosyl-(1->3)]-beta-D-glucopyranosiduronic acid (in 0.1 M acetate buffer (pH 4.0), at 37°C); Bos taurus [Myose 2012]
- 0.039 mM for 2-[(2R)-3,4-dihydroxy-5-oxo-2,5-dihydrofuran-2-yl]-2-hydroxyethyl octadecaneperoxoate (at pH 5.0); Bos taurus [Spickenreither 2006]
- 0.04 mM for partially sulfated verbascose (2 forms, the non-sulfated verbascose is not inhibitory, IC50 are 0.040 mM and 0.003 mM); Apis mellifera [Salmen 2005]
- 0.0405 mM for (3beta,16alpha,21beta,22alpha)-16,28-dihydroxy-22-[[(2E)-2-methylbut-2-enoyl]oxy]-21-[(3Z)-3-methyl-2-oxopent-3-en-1-yl]-23-oxoolean-12-en-3-yl beta-D-glucopyranosyl-(1->2)-[beta-D-xylopyranosyl-(1->2)-alpha-L-arabinopyranosyl-(1->3)]-beta-D-glucopyranosi (in 0.1 M acetate buffer (pH 4.0), at 37°C); Bos taurus [Myose 2012]
- 0.0449 mM for (3beta,16alpha,21beta,22alpha)-16,28-dihydroxy-21-[(2Z)-2-methylbut-2-enoyl]-22-[[(2Z)-2-methylbut-2-enoyl]oxy]-23-oxoolean-12-en-3-yl beta-D-glucopyranosyl-(1->2)-[beta-D-xylopyranosyl-(1->2)-alpha-L-arabinopyranosyl-(1->3)]-beta-D-glucopyranosiduronic a (in 0.1 M acetate buffer (pH 4.0), at 37°C); Bos taurus [Myose 2012]
- 0.046 mM for N-(pyridin-4yl)-[5-bromo-1-(4-fluorobenzyl)indole-3-yl]carboxamide (pH: 7.0); Bos taurus [Kaessler 2008]
- 0.0487 mM for (3beta,16alpha,21beta,22alpha)-28-(acetyloxy)-21-cyclohexyl-16,22-dihydroxy-23-oxoolean-12-en-3-yl beta-D-glucopyranosyl-(1->2)-[beta-D-xylopyranosyl-(1->2)-alpha-L-arabinopyranosyl-(1->3)]-beta-D-glucopyranosiduronic acid (in 0.1 M acetate buffer (pH 4.0), at 37°C); Bos taurus [Myose 2012]
- 0.05 mM for L-ascorbic acid tridecanoate (at pH 3.5); Homo sapiens [Hofinger 2007]
- 0.0515 mM for (3beta,16alpha,21beta,22alpha)-16,28-bis(acetyloxy)-22-hydroxy-21-[(3Z)-3-methyl-2-oxopent-3-en-1-yl]-23-oxoolean-12-en-3-yl beta-D-glucopyranosyl-(1->2)-[beta-D-xylopyranosyl-(1->2)-alpha-L-arabinopyranosyl-(1->3)]-beta-D-glucopyranosiduronic acid (in 0.1 M acetate buffer (pH 4.0), at 37°C); Bos taurus [Myose 2012]
- 0.052 mM for (3beta,16alpha,21beta,22alpha)-16,22-bis(acetyloxy)-28-hydroxy-21-[(3Z)-3-methyl-2-oxopent-3-en-1-yl]olean-12-en-3-yl beta-D-glucopyranosyl-(1->2)-[beta-D-xylopyranosyl-(1->2)-alpha-L-arabinopyranosyl-(1->3)]-beta-D-glucopyranosiduronic acid (in 0.1 M acetate buffer (pH 4.0), at 37°C); Bos taurus [Myose 2012]
- 0.0549 mM for (3beta,16alpha,21beta,22alpha)-28-(acetyloxy)-16,22-dihydroxy-21-[(3Z)-3-methyl-2-oxopent-3-en-1-yl]-23-oxoolean-12-en-3-yl beta-D-glucopyranosyl-(1->2)-[beta-D-xylopyranosyl-(1->2)-alpha-L-arabinopyranosyl-(1->3)]-beta-D-glucopyranosiduronic acid (in 0.1 M acetate buffer (pH 4.0), at 37°C); Bos taurus [Myose 2012]

References:
[Toida 1999] Toida, T.; Ogita, Y.; Suzuki, A.; Toyoda, H.; Imanari, T. Inhibition of hyaluronidase by fully O-sulfonated glycosaminoglycans (1999), Arch. Biochem. Biophys., 370, 176-182.
[Krishnapillai 1999] Krishnapillai, A.M.; Taylor, K.D.A.; Morris, A.E.J.; Quantick, P.C. Characterisation of Norway lobster (Nephrops norvegicus) hyaluronidase and comparison with sheep and bovine testicular hyaluronidase (1999), Food Chem., 65, 515-521.
[Maingonnat 1998] Maingonnat, C.; Victor, R.; Bertrand, P.; Courel, M.N.; Maunoury, R.; Delpech, B. Activation and inhibition of human cancer cell hyaluronidase by proteins (1998), Anal. Biochem., 268, 30-34.
[Afify 1993] Afify, A.M.; Stern, M.; Guntenhöner, M.; Stern, R. Purification and characterization of human serum hyaluronidase (1993), Arch. Biochem. Biophys., 305, 434-441.
[Poh 1992] Poh, C.H.; Yuen, R.; Chung, M.C.M.; Khoo, H.E. Purification and partial characterization of hyaluronidase from stonefish (Synanceja horrida) venom (1992), Comp. Biochem. Physiol. B, 101, 159-163.
[Sting 1990] Sting, R.; Schaufuss, P.; Blobel, H. Isolation and characterization of hyaluronidases from Streptococcus dysgalactiae, S. zooepidemicus and S. equi (1990), Zentralbl. Bakteriol., 272, 276-282.
[Ramanaiah 1990] Ramanaiah, M.; Parthasarathy, P.R.; Venkaiah, B. Isolation end characterization of hyaluronidase from scorpion (Heterometrus fulvipes) venom (1990), Biochem. Int., 20, 301-310.
[Meyer 1952] Meyer, K.; Rapport, M.M. Hyaluronidases (1952), Adv. Enzymol. Relat. Subj. Biochem., 13, 199-236.
[Maksimenko 2003] Maksimenko, A.V.; Schechilina, Y.V.; Tischenko, E.G. Role of glycosaminoglycan microenvironment of hyaluronidase in regulation of its endoglycosidase activity (2003), Biochemistry (Moscow), 68, 1055-1062.
[Ling 2003] Ling, S.K.; Tanaka, T.; Kouno, I. Effects of iridoids on lipoxygenase and hyaluronidase activities and their activation by beta-glucosidase in the presence of amino acids (2003), Biol. Pharm. Bull., 26, 352-356.
[Maksimenko 2001] Maksimenko, A.V.; Petrova, M.L.; Tischenko, E.G.; Schechilina, Y.V. Chemical modification of hyaluronidase regulates its inhibition by heparin (2001), Eur. J. Pharm. Biopharm., 51, 33-38.
[Li 2002] Li, M.W; Yudin, A.I.; Robertson, K.R.; Cherr, G.N.; Overstreet, J.W. Importance of glycosylation and disulfide bonds in hyaluronidase activity of macaque sperm surface PH-20 (2002), J. Androl., 23, 211-219.
[Okorukwu 2003] Okorukwu, O.; Vercruysse, K.P. Effects of ascorbic acid and analogs on the activity of testicular hyaluronidase and hyaluronan lyase on hyaluronan (2003), J. Enzyme Inhib. Med. Chem., 18, 377-382.
[Girish 2005a] Girish, K.S.; Kemparaju, K. A low molecular weight isoform of hyaluronidase: purification from Indian cobra (Naja naja) venom and partial characterization (2005), Biochemistry (Moscow), 70, 708-712.
[Girish 2005b] Girish, K.S.; Kemparaju, K. Inhibition of Naja naja venom hyaluronidase by plant-derived bioactive components and polysaccharides (2005), Biochemistry (Moscow), 70, 948-952.
[Salmen 2005] Salmen, S.; Hoechstetter, J.; Kaesbauer, C.; Paper, D.H.; Bernhardt, G.; Buschauer, A. Sulphated oligosaccharides as inhibitors of hyaluronidases from bovine testis, bee venom and Streptococcus agalactiae (2005), Planta Med., 71, 727-732.
[Morey 2006] Morey, S.S.; Kiran, K.M.; Gadag, J.R. Purification and properties of hyaluronidase from Palamneus gravimanus (Indian black scorpion) venom (2006), Toxicon, 47, 188-195.
[Spickenreither 2006] Spickenreither, M.; Braun, S.; Bernhardt, G.; Dove, S.; Buschauer, A. Novel 6-O-acylated vitamin C derivatives as hyaluronidase inhibitors with selectivity for bacterial lyases (2006), Bioorg. Med. Chem. Lett., 16, 5313-5316.
[Hofinger 2007] Hofinger, E.S.; Spickenreither, M.; Oschmann, J.; Bernhardt, G.; Rudolph, R.; Buschauer, A. Recombinant human hyaluronidase Hyal-1: insect cells versus Escherichia coli as expression system and identification of low molecular weight inhibitors (2007), Glycobiology, 17, 444-453.
[Hosoe 2007] Hosoe, T.; Sakai, H.; Ichikawa, M.; Itabashi, T.; Ishizaki, T.; Kawai, K. Lepidepyrone, a new gamma-pyrone derivative, from Neolentinus lepideus, inhibits hyaluronidase (2007), J. Antibiot., 60, 388-390.
[Asteriou 2006] Asteriou, T.; Vincent, J.; Tranchepain, F.; Deschrevel, B. Inhibition of hyaluronan hydrolysis catalyzed by hyaluronidase at high substrate concentration and low ionic strength (2006), Matrix Biol., 25, 166-174.
[Nagaraju 2007] Nagaraju, S.; Devaraja, S.; Kemparaju, K. Purification and properties of hyaluronidase from Hippasa partita (funnel web spider) venom gland extract (2007), Toxicon, 50, 383-393.
[Feng 2008] Feng, L.; Gao, R.; Gopalakrishnakone, P. Isolation and characterization of a hyaluronidase from the venom of Chinese red scorpion Buthus martensi (2008), Comp. Biochem. Physiol. C, 148, 250-257.
[Sharma 2009] Sharma, R.; Mahadeswaraswamy, Y.H.; Harish Kumar, K.; Devaraja, S.; Kemparaju, K.; Vishwanath, B.S.; Girish, K.S. Effect of anticoagulants on the plasma hyaluronidase activities (2009), J. Clin. Lab. Anal., 23, 29-33.
[Kaessler 2008] Kaessler, A.; Nourrisson, M.R.; Duflos, M.; Jose, J. Indole carboxamides inhibit bovine testes hyaluronidase at pH 7.0 and indole acetamides activate the enzyme at pH 3.5 by different mechanisms (2008), J. Enzyme Inhib. Med. Chem., 23, 719-727.
[Bralley 2008] Bralley, E.; Greenspan, P.; Hargrove, J.L.; Hartle, D.K. Inhibition of hyaluronidase activity by select sorghum brans (2008), J. Med. Food, 11, 307-312.
[Magalhaes 2008] Magalhaes, M.R.; da Silva, N.J.; Ulhoa, C.J. A hyaluronidase from Potamotrygon motoro (freshwater stingrays) venom: isolation and characterization (2008), Toxicon, 51, 1060-1067.
[Barla 2009] Barla, F.; Higashijima, H.; Funai, S.; Sugimoto, K.; Harada, N.; Yamaji, R.; Fujita, T.; Nakano, Y.; Inui, H. Inhibitive effects of alkyl gallates on hyaluronidase and collagenase (2009), Biosci. Biotechnol. Biochem., 73, 2335-2337.
[Murata 2010] Murata, T.; Watahiki, M.; Tanaka, Y.; Miyase, T.; Yoshizaki, F. Hyaluronidase inhibitors from Takuran, Lycopus lucidus (2010), Chem. Pharm. Bull., 58, 394-397.
[Duterme 2009] Duterme, C.; Mertens-Strijthagen, J.; Tammi, M.; Flamion, B. Two novel functions of hyaluronidase-2 (Hyal2) are formation of the glycocalyx and control of CD44-ERM interactions (2009), J. Biol. Chem., 284, 33495-33508.
[Iwanaga 2010] Iwanaga, A.; Kusano, G.; Warashina, T.; Miyase, T. Hyaluronidase inhibitors from "Cimicifugae Rhizoma" (a mixture of the rhizomes of Cimicifuga dahurica and C. heracleifolia) (2010), J. Nat. Prod., 73, 573-578.
[Kaessler 2011] Kaessler, A.; Olgen, S.; Jose, J. Autodisplay of catalytically active human hyaluronidase hPH-20 and testing of enzyme inhibitors (2011), Eur. J. Pharm. Sci., 42, 138-147.
[Olgen 2010] Olgen, S.; Kaessler, A.; Kilic-Kurt, Z.; Jose, J. Investigation of aminomethyl indole derivatives as hyaluronidase inhibitors (2010), Z. Naturforsch. C, 65, 445-450.
[Liu 2013] Liu, M.; Yin, H.; Dong, J.; Xiao, L.; Liu, G.; Qian, Z.; Miao, J. Inhibition and interaction with hyaluronidase by compounds from hop (Humulus lupulus L) flowers (2013), Asian J. Chem., 25, 10262-10266.
[Bordon 2012] Bordon, K.C.; Perino, M.G.; Giglio, J.R.; Arantes, E.C. Isolation, enzymatic characterization and antiedematogenic activity of the first reported rattlesnake hyaluronidase from Crotalus durissus terrificus venom (2012), Biochimie, 94, 2740-2748.
[Myose 2012] Myose, M.; Warashina, T.; Miyase, T. Triterpene saponins with hyaluronidase inhibitory activity from the seeds of Camellia sinensis (2012), Chem. Pharm. Bull., 60, 612-623.
[Sunitha 2013] Sunitha, K.; Suresh, P.; Santhosh, M.S.; Hemshekhar, M.; Thushara, R.M.; Marathe, G.K.; Thirunavukkarasu, C.; Kemparaju, K.; Kumar, M.S.; Girish, K.S. Inhibition of hyaluronidase by N-acetyl cysteine and glutathione: role of thiol group in hyaluronan protection (2013), Int. J. Biol. Macromol., 55, 39-46.
[Li 2014] Li, R.; Yu, Q.; Han, L.; Rong, L.; Yang, M.; An, M. Isolation and enzymatic characterization of the first reported hyaluronidase from Yak (Bos grunniens) testis (2014), Korean J. Chem. Engin., 31, 2027-2034.
[Horta 2014] Horta, C.C.; Magalhaes, B.d.e..F.; Oliveira-Mendes, B.B.; do Carmo, A.O.; Duarte, C.G.; Felicori, L.F.; Machado-de-Avila, R.A.; Chavez-Olortegui, C.; Kalapothakis, E. Molecular, immunological, and biological characterization of Tityus serrulatus venom hyaluronidase: new insights into its role in envenomation (2014), PLoS Negl. Trop. Dis., 8, e2693.
[Vivas-Ruiz 2019] Vivas-Ruiz, D.E.; Gonzalez-Kozlova, E.E.; Delgadillo, J.; Palermo, P.M.; Sandoval, G.A.; Lazo, F.; Rodriguez, E.; Chavez-Olortegui, C.; Yarleque, A.; Sanchez, E.F. Biochemical and molecular characterization of the hyaluronidase from Bothrops atrox Peruvian snake venom (2019), Biochimie, 162, 33-45 .
[Xin 2018] Xin, Y.; Hao, M.; Fan, G.; Zhang, Y.; Zheng, M.; Zhang, L. Affinity adsorption of bovine hyaluronidase with ligands targeting to active site (2018), J. Chromatogr. B Analyt. Technol. Biomed. Life Sci., 1092, 422-431 .
[Bhavya 2016] Bhavya, J.; Vineetha, M.; Sundaram, P.; Veena, S.; Dhananjaya, B.; More, S. Low-molecular weight hyaluronidase from the venom of Bungarus caeruleus (Indian common krait) snake isolation and partial characterization (2016), J. Liq. Chromatogr. Relat. Technol., 39, 203-208 .
[Liu 2015] Liu, Y.; Staerk, D.; Nielsen, M.N.; Nyberg, N.; Jaeger, A.K. High-resolution hyaluronidase inhibition profiling combined with HPLC-HRMS-SPE-NMR for identification of anti-necrosis constituents in Chinese plants used to treat snakebite (2015), Phytochemistry, 119, 62-69 .